EIF2B3 (eukaryotic translation initiation factor 2B, subunit 3 gamma, 58kDa)
Signalling relations curated in SPIKE. Organism: Homo sapiens.

- Member of: eIF2B subunits complex (complex)
- Upstream: MYC activates (+) EIF2B3 by transcription regulation. MYC putative target genes [Zeller 2006, PMID 17093053]
- Interacts with: ATP6V0D1 (IP) [PMID 16713569]; STC2 (IP) [PMID 16169070]; EIF2B2 (IP) [PMID 16189514]; EGFR (Y2H) [PMID 17145710]; EIF2B4 (IP) [PMID 16189514]; NDUFB8 (IP) [PMID 16169070]; GOLM1 (IP) [PMID 16169070]; EIF2B1 (Y2H) [PMID 17145710, 17353931]